Regulated operon: nasA
Species: Bacillus subtilis 168
Database: DBTBS 4.1

Genes
Genes Synonyms Direction Genome position Function COG ID
nasA
+ 362937..364142 COG2223P

Operon evidence: Northern blotting (1.3 kb transcript)
Reference: Nakano MM, et al. (1995), Yoshida K, et al. (2003), Ogawa K, et al. (1995)
Comments: Predicted terminator is located inside the nasA coding region. Sequence homology to nearby organisms suggests the presence of a sequence error around 300aa, causing the stop codon to be missed.

Promoters

Binding factor Regulation Location Absolute position Binding seq.(cis-element) Experimental evidence
GlnR Negative -58:-42 362838..362856 GTGTCACAAAAACTTACAC Nakano MM, et al. (1995): DP SDM
SigA Promoter -43:+18 362854..362914 CACATGTCTTTTCCAGAAAATAATGGTCCTATATCCTTGATTCAGAAAATGTAAAATAATG Nakano MM, et al. (1995): PE
TnrA Positive -58:-42 362838..362856 GTGTCACAAAAACTTACAC Nakano MM, et al. (1995): DP SDM
Yoshida K, et al. (2003): AR HM GS

Terminator

Terminator sequence Absolute position Position from stop codon Free energy [kcal/mol] Downstream of
TAGGATTTTGACGGACACGCGTTTGTGCGTGTCTTTTTTATTTTCTCT
             >>>>>>>      <<<<<<<
364153..364172
11..30
-13.6
nasA
